A biosynthetic gene cluster
Organism: Streptomyces fradiae (NCBI taxon 1906)
Biosynthetic class: PKS
Locus: AF269227.1
Annotation: completeness unknown, quality questionable.

Genes, in cluster order
- urdZ3 (AAF72549.1): NDP-hexose 4-ketoreductase UrdZ3. predicted role: biosynthetic, additional; domains RmlD_sub_bind
- urdQ (AAF72550.1): NDP-hexose 3,4-dehydratase UrdQ. predicted role: biosynthetic, additional; domains DegT_DnrJ_EryC1
- urdR (AAF72551.1): NDP-hexose 4-ketoreductase UrdR. predicted role: biosynthetic, additional; domains RmlD_sub_bind
- urdS (AAF72552.1): NDP-hexose 2,3-dehydratase UrdS
- urdT (AAF72553.1): oxidoreductase UrdT. predicted role: biosynthetic, additional

References: PMID 11094336

This cluster makes urdamycin (MIBiG BGC0000278).

Compounds
- urdamycin: C44H58O17S, 890.3395 Da; SMILES C[C@H]1[C@H](CC[C@@H](O1)O[C@]23C(=O)C[C@](C[C@]2(C(=CC4=C3C(=O)C5=C(C4=O)C(=C(C=C5)[C@H]6C[C@H]([C@@H]([C@H](O6)C)O)O[C@H]7CC[C@@H]([C@@H](O7)C)O[C@H]8C[C@H]([C@@H]([C@H](O8)C)O)O)O)SC)O)(C)O)O; database ids pubchem:175975